An enzyme

This enzyme is Deleted entry.
EC 1.14.11.5
Class: Oxidoreductases > Acting on paired donors, with incorporation or reduction of molecular oxygen > With 2-oxoglutarate as one donor, and incorporation of one atom of oxygen into each donor

Comment:
Deleted entry: 5-hydroxymethyluracil,2-oxoglutarate dioxygenase. Now included with EC 1.14.11.6 thymine dioxygenase

History:
EC 1.14.11.5 created 1972, deleted 1976
